HNF4A (hepatocyte nuclear factor 4 alpha) (part 2 of 2)
Homo sapiens, CollecTRI2

Regulator class: DNA-binding transcription factor
Content: signed links from curated resources and from text mining of abstracts (ExTRI2); counts in brackets are statements of an increase or a decrease

Activated targets, continued:
- SP5: ExTRI2; PMID 16273202
- SPNS2: ExTRI2; PMID 34117215
- SREBF1: ExTRI2, NTNU Curated (4 up, 1 down); PMID 14748724, 35614477, 27592052
- SRF: ExTRI2; PMID 34921637
- STMN2: ExTRI2 (5 up, 0 down); PMID 36460804, 16712787
- SULT1E1: ExTRI2 (4 up, 1 down); PMID 29929982, 28912067, 32798464, 32686824, 27932985
- SULT2A1 (sulfotransferase family 2A member 1): ExTRI2, HTRI, NTNU Curated, DoRothEA_A (2 up, 0 down); PMID 17687072, 17595319
- TACSTD2: ExTRI2; PMID 22562244
- TASP1: ExTRI2, DoRothEA_A; PMID 18395097
- TAT: ExTRI2, TFactS; PMID 20018873
- TCF4: ExTRI2 (4 up, 0 down); PMID 12481159, 15806138, 14695187, 24308429
- TCF7L2: ExTRI2, TRRUST, DoRothEA_A; PMID 22951069, 22005519
- TERT: ExTRI2 (4 up, 0 down); PMID 26956036, 32267900, 27313781, 25314060, 24657534, 33846459, 23348503
- TF: ExTRI2, TFactS, GEREDB, NTNU Curated (9 up, 0 down); PMID 8550563, 9053305, 10905494, 11517767, 27044799, 33593348, 9361824
- TFAP2A: ExTRI2; PMID 23607685
- TFR2: ExTRI2 (2 up, 0 down); PMID 26527688
- TJP1: ExTRI2 (2 up, 0 down); PMID 21186337, 12749857, 27044799
- TJP2: ExTRI2; PMID 12749857, 27044799
- TNF: ExTRI2; PMID 23232634
- TRPC1: ExTRI2, NTNU Curated (3 up, 0 down); PMID 18184923
- TTR: ExTRI2, TFactS, NTNU Curated (11 up, 1 down); PMID 20735474, 8931989, 16087161, 22085832, 27091638, 17574576, 28498421, 18510493 and 8 more
- UBE2B: ExTRI2; PMID 18339854, 22705350
- UBTF: ExTRI2; PMID 12748295
- UCHL1: ExTRI2; PMID 19536331
- UCN3: ExTRI2; PMID 6552064
- UGT1A1 (UDP glucuronosyltransferase family 1 member A1): ExTRI2, GEREDB, NTNU Curated (4 up, 1 down); PMID 19541828, 38163420, 27932985, 10908299, 20070244, 18537579, 17965524, 20457141
- UGT1A6: ExTRI2, DoRothEA_A; PMID 17965524, 38163420
- UGT1A7: ExTRI2, TRRUST, GEREDB (2 up, 0 down); PMID 20406851
- UGT1A9: ExTRI2, DoRothEA_A (5 up, 0 down); PMID 17264800, 15470081, 17965524, 20406851
- UGT2B7: ExTRI2, TRRUST, NTNU Curated, DoRothEA_A (7 up, 0 down); PMID 21415305, 32538071
- ULK1: ExTRI2; PMID 33078654
- VCAN (versican): ExTRI2 (3 up, 0 down); PMID 22252626, 15668231, 21108734, 19269971, 15579438, 16007190
- VEGFA: ExTRI2 (5 up, 1 down); PMID 19060929, 18952601, 37342032, 23168683, 16685460, 12810642, 26584646, 26482209 and 3 more
- VEGFD: ExTRI2, DoRothEA_A (2 up, 0 down); PMID 18199540, 16685460
- VNN1: ExTRI2 (2 up, 0 down); PMID 24550194, 32139393
- WNT2: ExTRI2; PMID 11712082
- WNT4: ExTRI2; PMID 24598167
- WNT5A: ExTRI2 (2 up, 0 down); PMID 25410163, 30405404, 31325181
- WNT7B: ExTRI2; PMID 31611391
- XBP1 (X-box binding protein 1): ExTRI2 (7 up, 0 down); PMID 26792861, 27340127, 31762160

Repressed targets (137):
- DNMT3A (DNA methyltransferase 3 alpha): ExTRI2; PMID 26003733
- TGFB1 (transforming growth factor beta 1): ExTRI2 (5 up, 1 down); PMID 28230250, 23374293, 28918029
- SELENBP1 (selenium binding protein 1): ExTRI2 (0 up, 2 down); PMID 32511787, 16007190
- EZH2 (enhancer of zeste 2 polycomb repressive complex 2 subunit): ExTRI2; PMID 24427299
- ACTG2 (actin gamma 2, smooth muscle): ExTRI2; PMID 23374293
- MIR194-1 (microRNA 194-1): ExTRI2 (2 up, 1 down); PMID 28217257, 28465351
- TBX1 (T-box transcription factor 1): ExTRI2 (1 up, 1 down); PMID 20685735, 21423269, 24324557
- GFER (growth factor, augmenter of liver regeneration): HTRI, TRRUST, SIGNOR, DoRothEA_A (0 up, 5 down); PMID 18513187
- GH1 (growth hormone 1): ExTRI2, HTRI, TRRUST, DoRothEA_A (1 up, 2 down); PMID 17991764, 27036855
- CEBPA (CCAAT enhancer binding protein alpha): ExTRI2, HTRI, DoRothEA_A (1 up, 1 down); PMID 19074951, 32365562, 35687583, 24069029, 23769673
- IGFBP1 (insulin like growth factor binding protein 1): ExTRI2 (0 up, 3 down); PMID 10905494, 26232425
- TRIB1 (tribbles pseudokinase 1): ExTRI2; PMID 26657055
- TOX (thymocyte selection associated high mobility group box): ExTRI2; PMID 17412818
- IAPP (islet amyloid polypeptide): ExTRI2 (0 up, 2 down); PMID 37806486
- GUCA2A (guanylate cyclase activator 2A): ExTRI2 (1 up, 1 down); PMID 32037952
- CYP4F2 (cytochrome P450 family 4 subfamily F member 2): ExTRI2 (1 up, 1 down); PMID 18262487
- HAMP (hepcidin antimicrobial peptide): ExTRI2, NTNU Curated (1 up, 9 down); PMID 23438894, 27660075, 12183449, 18997172
- ORAI1 (ORAI calcium release-activated calcium modulator 1): ExTRI2; PMID 25786776
- KDM8 (lysine demethylase 8 (putative)): ExTRI2; PMID 31036064
- PPARD (peroxisome proliferator activated receptor delta): ExTRI2 (1 up, 1 down); PMID 17183061, 11756231, 18347139
- TWIST1 (twist family bHLH transcription factor 1): ExTRI2; PMID 25808746
- BCO1 (beta-carotene oxygenase 1): ExTRI2; PMID 25445224
- SMAD2 (SMAD family member 2): ExTRI2; PMID 30535491
- SLC2A1 (solute carrier family 2 member 1): ExTRI2, NTNU Curated (1 up, 1 down); PMID 18765665, 25193114, 32216806
- PDCD4 (programmed cell death 4): ExTRI2; PMID 17828298
- E2F1 (E2F transcription factor 1): ExTRI2 (0 up, 3 down); PMID 33854885
- NANOG (Nanog homeobox): ExTRI2 (4 up, 2 down); PMID 21689639, 18591252, 24324557, 26019449, 16894029
- MIR183 (microRNA 183): ExTRI2; PMID 24335145
- EPHB1 (EPH receptor B1): ExTRI2 (1 up, 1 down); PMID 23374293, 8007980
- ALPP (alkaline phosphatase, placental): ExTRI2 (0 up, 3 down); PMID 16869729
- SOAT2 (sterol O-acyltransferase 2): ExTRI2, DoRothEA_A; PMID 22155889, 35327967
- PRL (prolactin): ExTRI2 (1 up, 1 down); PMID 37173326, 20576918
- VIM (vimentin): ExTRI2, GEREDB (4 up, 4 down); PMID 19671543, 26019449, 12750294, 25808746, 26947016, 32668092, 31843716, 19900406 and 1 more
- SPP1 (secreted phosphoprotein 1): ExTRI2; PMID 21108734, 11313926, 19184984, 17113338, 11454716
- USP21 (ubiquitin specific peptidase 21): ExTRI2; PMID 20396999
- ACAT2 (acetyl-CoA acetyltransferase 2): ExTRI2, TRRUST, NTNU Curated, DoRothEA_A (7 up, 1 down); PMID 19478207, 22155889
- KMT2C (lysine methyltransferase 2C): ExTRI2; PMID 24427299
- SIX1 (SIX homeobox 1): ExTRI2 (0 up, 2 down); PMID 32826305
- SIX4 (SIX homeobox 4): ExTRI2 (0 up, 2 down); PMID 32826305
- CPS1 (carbamoyl-phosphate synthase 1): ExTRI2, GEREDB (0 up, 2 down); PMID 9058209
- BMPR1A (bone morphogenetic protein receptor type 1A): ExTRI2 (0 up, 2 down); PMID 27660075
- ADAMTS1 (ADAM metallopeptidase with thrombospondin type 1 motif 1): ExTRI2, DoRothEA_A; PMID 18163890
- YAP1 (Yes1 associated transcriptional regulator): ExTRI2 (2 up, 1 down); PMID 31216773, 31601778, 23769673
- QSOX2 (quiescin sulfhydryl oxidase 2): ExTRI2; PMID 17267442
- KLF4 (KLF transcription factor 4): ExTRI2 (0 up, 2 down); PMID 32655894, 18977346
- GSTA2 (glutathione S-transferase alpha 2): ExTRI2; PMID 27932985
- F12 (coagulation factor XII): ExTRI2, SIGNOR (0 up, 6 down); PMID 9794469, 19786295
- GJA1 (gap junction protein alpha 1): NTNU Curated (0 up, 3 down); PMID 18513187
- GCG (glucagon): ExTRI2 (2 up, 3 down); PMID 6552064, 25224487, 23314611, 18696049, 10554237, 9356021
- CD24 (CD24 molecule): ExTRI2; PMID 16532032
- SNAI1 (snail family transcriptional repressor 1): ExTRI2 (3 up, 3 down); PMID 25808746, 35837811, 21384409, 22139130, 11244511, 25135221
- PEA15 (proliferation and apoptosis adaptor protein 15): ExTRI2, GEREDB, NTNU Curated (0 up, 6 down); PMID 18765665, 20396999
- GPAM (glycerol-3-phosphate acyltransferase, mitochondrial): ExTRI2; PMID 34139323
- TRIM24 (tripartite motif containing 24): ExTRI2; PMID 17412818
- MIR182 (microRNA 182): ExTRI2; PMID 24335145
- ARG1 (arginase 1): NTNU Curated; PMID 8612622
- NR5A2 (nuclear receptor subfamily 5 group A member 2): ExTRI2; PMID 37173326
- GRB14 (growth factor receptor bound protein 14): ExTRI2; PMID 20396999
- EHMT2 (euchromatic histone lysine methyltransferase 2): ExTRI2; PMID 24427299
- MSN (moesin): ExTRI2; PMID 28465351
- DCK (deoxycytidine kinase): ExTRI2; PMID 30867652
- MME (membrane metalloendopeptidase): ExTRI2, DoRothEA_A; PMID 18163890
- CPT1A (carnitine palmitoyltransferase 1A): ExTRI2, NTNU Curated (0 up, 2 down); PMID 12107181, 31654770, 27592052
- NKX2-2 (NK2 homeobox 2): ExTRI2 (1 up, 2 down); PMID 6552064, 21775418, 16950124
- JUND (JunD proto-oncogene, AP-1 transcription factor subunit): ExTRI2; PMID 23374293
- TXN (thioredoxin): ExTRI2; PMID 30414976
- CXADR (CXADR cell adhesion molecule): ExTRI2, TFactS (1 up, 2 down); PMID 17464991
- STIM1 (stromal interaction molecule 1): ExTRI2 (1 up, 5 down); PMID 25786776
- IGFBP6 (insulin like growth factor binding protein 6): ExTRI2; PMID 14737101
- HMGA2 (high mobility group AT-hook 2): ExTRI2 (0 up, 2 down); PMID 21384409, 23523371
- ARID1A (AT-rich interaction domain 1A): ExTRI2 (1 up, 1 down); PMID 34586697
- HOTAIR (HOX transcript antisense RNA): ExTRI2 (0 up, 3 down); PMID 30154449, 36110328, 29740493
- NEUROG3 (neurogenin 3): ExTRI2 (1 up, 1 down); PMID 34902439, 6552064, 20712053
- WNK2 (WNK lysine deficient protein kinase 2): ExTRI2; PMID 31884577
- CDKN1A (cyclin dependent kinase inhibitor 1A): ExTRI2, TRRUST, NTNU Curated, DoRothEA_A (6 up, 4 down); PMID 17885207, 15541721, 18163890, 14637149, 17122440, 31695151, 21108734
- LAMTOR5 (late endosomal/lysosomal adaptor, MAPK and MTOR activator 5): ExTRI2; PMID 26583881
- OCA2 (OCA2 melanosomal transmembrane protein): ExTRI2 (0 up, 6 down); PMID 20396999, 18765665
- HMGCS2 (3-hydroxy-3-methylglutaryl-CoA synthase 2): ExTRI2, NTNU Curated (0 up, 4 down); PMID 9464279
- PPARGC1A (PPARG coactivator 1 alpha): ExTRI2, NTNU Curated (3 up, 2 down); PMID 24069029, 15331348, 35401831, 33686046, 36242914
- STAT3 (signal transducer and activator of transcription 3): ExTRI2 (1 up, 2 down); PMID 18602747, 26279436, 23382622
- ONECUT1 (one cut homeobox 1): ExTRI2, TFactS (3 up, 2 down); PMID 10674400, 11026552, 10803577, 15155787
- RAC2 (Rac family small GTPase 2): ExTRI2; PMID 30535491
- JUN (Jun proto-oncogene, AP-1 transcription factor subunit): ExTRI2 (1 up, 1 down); PMID 11345525, 26279436, 23781168
- SNAI2 (snail family transcriptional repressor 2): ExTRI2 (2 up, 2 down); PMID 25808746, 21384409, 20128911, 26561320, 25538040
- LPA (lipoprotein(a)): ExTRI2 (1 up, 2 down); PMID 27298021, 21804189
- ABCB11 (ATP binding cassette subfamily B member 11): ExTRI2; PMID 37173326
- FOXM1 (forkhead box M1): ExTRI2; PMID 24700365
- AKT1 (AKT serine/threonine kinase 1): ExTRI2 (1 up, 1 down); PMID 15888491, 24009142, 35499234
- THY1 (Thy-1 cell surface antigen): ExTRI2; PMID 18925631
- ABCC3 (ATP binding cassette subfamily C member 3): ExTRI2 (1 up, 1 down); PMID 22085832, 27932985
- HAL (histidine ammonia-lyase): ExTRI2; PMID 28755500
- POU5F1 (POU class 5 homeobox 1): ExTRI2; PMID 22070920, 26508965
- DNMT3B (DNA methyltransferase 3 beta): ExTRI2; PMID 26003733
- ABCG8 (ATP binding cassette subfamily G member 8): ExTRI2, TRRUST, SIGNOR, DoRothEA_A (2 up, 5 down); PMID 21123766, 17403900
- HNF4A (hepatocyte nuclear factor 4 alpha): TFactS, NTNU Curated (1 up, 1 down); PMID 11522818, 15651981
- SDC2 (syndecan 2): ExTRI2 (0 up, 3 down); PMID 22550000
- HNF4G (hepatocyte nuclear factor 4 gamma): ExTRI2 (0 up, 2 down); PMID 30224520, 34973414
- MIR148A (microRNA 148a): ExTRI2; PMID 33895159
- ABCG5 (ATP binding cassette subfamily G member 5): ExTRI2, TRRUST, SIGNOR, DoRothEA_A (2 up, 5 down); PMID 21123766, 17403900
- TNFSF15 (TNF superfamily member 15): ExTRI2; PMID 34974051
- MMP9 (matrix metallopeptidase 9): ExTRI2 (1 up, 1 down); PMID 26482209, 30734664, 27124543
- SETD7 (SET domain containing 7, histone lysine methyltransferase): ExTRI2; PMID 24427299
- REG1A (regenerating family member 1 alpha): ExTRI2 (2 up, 1 down); PMID 23803251
- MIR96 (microRNA 96): ExTRI2; PMID 24335145
- CSN2 (casein beta): ExTRI2, NTNU Curated (0 up, 2 down); PMID 16584384
- CYP4A11 (cytochrome P450 family 4 subfamily A member 11): ExTRI2; PMID 30555544
- CSAD (cysteine sulfinic acid decarboxylase): ExTRI2 (3 up, 1 down); PMID 29871716
- DNMT1 (DNA methyltransferase 1): ExTRI2; PMID 24427299
- FOXA2 (forkhead box A2): ExTRI2 (1 up, 1 down); PMID 27501760, 15155787
- GUCY2C (guanylate cyclase 2C): ExTRI2, TFactS, DoRothEA_A (3 up, 4 down); PMID 10070050, 34954189, 15930822, 32037952
- SQSTM1 (sequestosome 1): ExTRI2; PMID 29313411
- CUX2 (cut like homeobox 2): ExTRI2; PMID 17412818
- HMOX1 (heme oxygenase 1): ExTRI2; PMID 30414976
- MET (MET proto-oncogene, receptor tyrosine kinase): ExTRI2 (0 up, 3 down); PMID 25965999
- CACNA1A (calcium voltage-gated channel subunit alpha1 A): ExTRI2 (2 up, 1 down); PMID 37342032
- STAT5B (signal transducer and activator of transcription 5B): ExTRI2 (0 up, 3 down); PMID 16584384
- TGFA (transforming growth factor alpha): ExTRI2, DoRothEA_A; PMID 18163890
- SMAD6 (SMAD family member 6): ExTRI2; PMID 27660075
- HES6 (hes family bHLH transcription factor 6): ExTRI2; PMID 19933841, 29404444
- RNASE2 (ribonuclease A family member 2): ExTRI2, HTRI, TRRUST, NTNU Curated, DoRothEA_A (3 up, 1 down); PMID 19115260
- WNT3 (Wnt family member 3): ExTRI2; PMID 36464209, 20685735, 15754041
- JAK2 (Janus kinase 2): ExTRI2; PMID 16584384
- MUC1 (mucin 1, cell surface associated): ExTRI2; PMID 28577958
- GSK3B (glycogen synthase kinase 3 beta): ExTRI2; PMID 17201172, 17072303
- KDR (kinase insert domain receptor): ExTRI2 (0 up, 2 down); PMID 30873661
- ACOT1 (acyl-CoA thioesterase 1): ExTRI2; PMID 17485727
- SOX9 (SRY-box transcription factor 9): ExTRI2 (1 up, 1 down); PMID 17698607, 6552064, 19616114
- BMAL1 (basic helix-loop-helix ARNT like 1): ExTRI2 (0 up, 3 down); PMID 30341289, 30530698
- EGR1 (early growth response 1): ExTRI2, NTNU Curated (7 up, 2 down); PMID 21725089, 30535491, 29607419
- CCN2 (cellular communication network factor 2): ExTRI2 (0 up, 3 down); PMID 32057145, 29903770, 17951630, 24124596, 27734377
- OLIG2 (oligodendrocyte transcription factor 2): ExTRI2; PMID 21775418
- TET3 (tet methylcytosine dioxygenase 3): ExTRI2; PMID 30933372, 24427299
- ACTA1 (actin alpha 1, skeletal muscle): ExTRI2; PMID 19900406, 21186337
- KRAS (KRas proto-oncogene, GTPase): ExTRI2, NTNU Curated (0 up, 2 down); PMID 23775631
- STAT1 (signal transducer and activator of transcription 1): ExTRI2; PMID 16584384
- RARB (retinoic acid receptor beta): ExTRI2 (1 up, 2 down); PMID 37239961
- CLOCK (clock circadian regulator): ExTRI2 (0 up, 2 down); PMID 30530698

Targets with no sign in the literature, given a positive sign by the database's default rules (222):
- NUMBL: ExTRI2; PMID 16865239
- GPLD1: ExTRI2, TFactS; PMID 21224347
- NKX2-1: ExTRI2; PMID 21814573
- ACE2: ExTRI2; PMID 33204291, 33244381, 21298017, 32915959
- ELK4 (ETS transcription factor ELK4): ExTRI2; PMID 37529050
- TCF7: ExTRI2; PMID 30650643
- MYCBP (MYC binding protein): ExTRI2; PMID 19060929
- ASAH2: ExTRI2; PMID 20803549
- HYCC1: ExTRI2; PMID 10910037
- TNFRSF11B: ExTRI2; PMID 15866165
- SLCO2B1 (solute carrier organic anion transporter family member 2B1): ExTRI2; PMID 23531488, 32602343
- SERPINA3: ExTRI2; PMID 10905494
- ITGB1: ExTRI2; PMID 22720799
- VANGL2: ExTRI2; PMID 15809738
- VTN: TFactS
- ALDH3A1: GEREDB; PMID 9882450
- MIR433: ExTRI2; PMID 30414976
- DBI: ExTRI2; PMID 20300478
- HLA-G: ExTRI2; PMID 15990092
- ABCC6: ExTRI2, TRRUST, GEREDB, NTNU Curated, DoRothEA_A; PMID 20463007, 16997394
- EPHX2: ExTRI2, DoRothEA_A; PMID 18163890
- PROS1: ExTRI2, DoRothEA_A; PMID 18163890
- VENTX: ExTRI2; PMID 20028861
- CP: ExTRI2; PMID 10905494
- TSPY1 (testis specific protein Y-linked 1): ExTRI2; PMID 19729469
- BDNF: ExTRI2; PMID 22198686
- HESX1: ExTRI2; PMID 19799869
- MSX2: ExTRI2; PMID 21499300
- TP63: ExTRI2; PMID 21643019, 22241473
- CDX1: ExTRI2; PMID 11997022
- GLI2: ExTRI2; PMID 25359619
- MDK: ExTRI2; PMID 26550177
- GPR143: ExTRI2; PMID 27829444
- SAA1: TFactS
- NPR3 (natriuretic peptide receptor 3): ExTRI2; PMID 11277940
- PAK5: TFactS
- FGF9: ExTRI2; PMID 33122695
- ETNPPL: ExTRI2; PMID 16007190
- MBL2: ExTRI2; PMID 26111691
- GLI1: ExTRI2; PMID 23026511
- DNAJB1: ExTRI2; PMID 28642491
- ADAM10: ExTRI2; PMID 17699774
- DEPP1: NTNU Curated; PMID 17640976
- B3GAT2: ExTRI2; PMID 18305369
- SLC23A1: ExTRI2; PMID 25933589
- S100A9: ExTRI2; PMID 28498421
- NOTUM: ExTRI2; PMID 18429952
- MAOA: ExTRI2; PMID 31115504
- PLA2G12B: ExTRI2; PMID 27471003, 32353589
- LETMD1: ExTRI2; PMID 19435525, 26309489
- ALDH5A1 (aldehyde dehydrogenase 5 family member A1): ExTRI2; PMID 16007190
- ATF4: ExTRI2; PMID 32587457
- GCGR (glucagon receptor): ExTRI2; PMID 36464036
- FADD: ExTRI2; PMID 29808797
- TRIM9: ExTRI2; PMID 16007190
- SLC5A2: ExTRI2; PMID 25894829
- DLK1: ExTRI2; PMID 23775631
- KRT79: ExTRI2; PMID 36796223
- DIO2: TFactS
- MIRLET7A2: ExTRI2; PMID 21365266
- CCL15: ExTRI2; PMID 33710810
- SLC46A1: ExTRI2; PMID 23313509
- BCL9: ExTRI2; PMID 36835467
- MOSPD1: ExTRI2; PMID 35814826
- IGFBP2: ExTRI2; PMID 21108734
- LGALS9: TFactS
- BCKDHB: ExTRI2; PMID 11222711
- SPRY4: ExTRI2; PMID 16465403
- DPH3: ExTRI2; PMID 26416425
- BMP2: ExTRI2; PMID 27660075
- BMP1: ExTRI2; PMID 16596286
- FOXP2: ExTRI2; PMID 18950487
- CPT1B: ExTRI2; PMID 26058865
- WNT3A (Wnt family member 3A): ExTRI2; PMID 31727925
- CAT: ExTRI2; PMID 7533900
- PLD2: ExTRI2; PMID 20711340
- PMAIP1: ExTRI2; PMID 18510493
- MIR134: ExTRI2; PMID 23775631
- ZFP36 (ZFP36 zinc finger CCCH-type): ExTRI2; PMID 32987153
- CER1: ExTRI2; PMID 16596263
- MFSD2A: ExTRI2; PMID 36798396
- KLF9: ExTRI2; PMID 18426912
- MIR377 (microRNA 377): ExTRI2; PMID 30414976
- EGF: ExTRI2; PMID 16685431
- DAND5: ExTRI2; PMID 16596263
- COX15: ExTRI2; PMID 35438744
- NBL1: ExTRI2; PMID 16596263
- MIR629 (microRNA 629): ExTRI2; PMID 27477312
- CR1: ExTRI2; PMID 17291450
- JAG2: ExTRI2; PMID 16525728
- MALAT1: ExTRI2; PMID 24468535, 25085246, 29740493
- DIS3: ExTRI2; PMID 28172817
- MYF5: ExTRI2; PMID 16936075
- F11 (coagulation factor XI): GEREDB; PMID 11891231
- SESN3: ExTRI2; PMID 27466818
- SLC22A9: ExTRI2; PMID 26239079
- IGF1: ExTRI2; PMID 28498421
- CAMP: ExTRI2; PMID 16893891
- KRT18: ExTRI2; PMID 23744720
- SULT2B1: ExTRI2; PMID 36193897
- PGP: ExTRI2; PMID 35968955
- LCK: ExTRI2; PMID 9736021
- KCNJ11: ExTRI2, TRRUST, TFactS; PMID 17894829, 15761495
- PROX1: ExTRI2; PMID 18455124, 21970873, 33122695
- MASP2: ExTRI2; PMID 26111691
- GREM1: ExTRI2; PMID 16596263
- GDF10: ExTRI2; PMID 16596286
- RPS6KA6: TFactS
- BIRC7: ExTRI2; PMID 17660948
- EFNB3: ExTRI2; PMID 16596216
- LCT: TFactS; PMID 20100814
- PITX2 (paired like homeodomain 2): ExTRI2; PMID 17562863
- FSCN1: ExTRI2; PMID 17638895, 20131060, 11039904
- CLDN1: ExTRI2; PMID 19060929, 19284991
- GREM2: ExTRI2; PMID 16596263
- G6PC3: DoRothEA_A
- DLL1: ExTRI2; PMID 16525728
- WNT7A: ExTRI2; PMID 12893825
- FOLR1: ExTRI2; PMID 19180647
- PAX6: ExTRI2; PMID 31115504
- AQP4: TFactS
- IVNS1ABP: ExTRI2; PMID 12767988
- FGF16: ExTRI2; PMID 16211270
- GJB1: TFactS
- MTAP: ExTRI2; PMID 15492751
- ESR1: ExTRI2; PMID 32365562
- MAP3K8: ExTRI2; PMID 33986769
- GPR39: ExTRI2, TRRUST, GEREDB, DoRothEA_A; PMID 17488974, 19213833
- ANK3: ExTRI2, DoRothEA_A; PMID 18163890
- BPHL: ExTRI2, DoRothEA_A; PMID 18163890
- BMP6: ExTRI2; PMID 27660075
- CLDN4: DoRothEA_A
- DCTN6: ExTRI2; PMID 25435958
- KDM4C: ExTRI2; PMID 17611647
- SLC39A4: TFactS
- NPNT: TFactS
- ZEB1: ExTRI2; PMID 25871400
- LZTS2: ExTRI2; PMID 17950943, 18242184
- FBL: ExTRI2; PMID 29194477
- CCL2: ExTRI2; PMID 16003740
- KIF14: ExTRI2; PMID 36922675
- LCN2: ExTRI2; PMID 31115504
- SLC20A1: TFactS
- CFTR: ExTRI2; PMID 25631877
- NQO2: ExTRI2; PMID 24038112
- DIO3: ExTRI2; PMID 23775631
- DLL4 (delta like canonical Notch ligand 4): ExTRI2; PMID 16525728
- TRIB2: ExTRI2; PMID 23769673
- DSC2: ExTRI2, DoRothEA_A; PMID 18163890
- FZD7: ExTRI2; PMID 17273804
- ANGPTL7: ExTRI2; PMID 16685428
- PROZ: DoRothEA_A
- NELL2 (neural EGFL like 2): ExTRI2, DoRothEA_A; PMID 18163890
- SLC3A2: ExTRI2; PMID 17047077
- UCP2 (uncoupling protein 2): ExTRI2; PMID 10967120
- ABCB4 (ATP binding cassette subfamily B member 4): ExTRI2; PMID 19575803
- SLC22A8: ExTRI2; PMID 19837111, 22808265, 24038112
- TREH: ExTRI2; PMID 19761587
- ID2: ExTRI2; PMID 11572874, 17310985
- EPHB2: ExTRI2; PMID 16288001, 17295683
- ARL4C: ExTRI2; PMID 34635154
- RARA: ExTRI2; PMID 15964596
- ACOT13: ExTRI2, DoRothEA_A; PMID 18163890, 16007190
- ACE: ExTRI2; PMID 21298017
- SLC22A2: ExTRI2; PMID 24038112
- CHD5 (chromodomain helicase DNA binding protein 5): ExTRI2; PMID 24243398
- GHR: ExTRI2, NTNU Curated, DoRothEA_A; PMID 17991764
- AMBP: TFactS, GEREDB; PMID 15533056
- SOX2: ExTRI2, NTNU Curated; PMID 16077994, 26508965
- AHSG: ExTRI2; PMID 28498421
- BMP7: ExTRI2; PMID 27660075
- PTGES: ExTRI2; PMID 19035518
- TP53: ExTRI2; PMID 22241473, 33098092, 26309489
- NEU3: TFactS
- PKD1: ExTRI2; PMID 12048202
- HPX: ExTRI2; PMID 8120047
- SLC60A2: ExTRI2; PMID 29093331
- SLIT1: ExTRI2; PMID 16211308
- PLG: ExTRI2; PMID 28498421
- RMI2: ExTRI2; PMID 37875822
- AGTR1: ExTRI2; PMID 21298017
- GATM: TFactS
- FUT6: ExTRI2; PMID 28334792
- DNAJC22 (DnaJ heat shock protein family (Hsp40) member C22): ExTRI2; PMID 28642491
- CST1: ExTRI2; PMID 12782598
- CHPF: ExTRI2; PMID 37851364
- TBX5: ExTRI2; PMID 26212321
- CD44: ExTRI2; PMID 24448687, 22977525, 19850036, 32365562
- MLPH: ExTRI2; PMID 27829444
- CRB3: TFactS
- FTO: ExTRI2; PMID 33966037
- DGAT1 (diacylglycerol O-acyltransferase 1): ExTRI2; PMID 20167659
- ING1: ExTRI2; PMID 34635154
- PERP: ExTRI2; PMID 22241473
- WNT11: ExTRI2; PMID 19578797
- EDN3: ExTRI2; PMID 12782598
- DPAGT1: ExTRI2; PMID 23178939
- HBB: ExTRI2; PMID 31115504, 19729469
- GATA4: ExTRI2; PMID 18426912
- HEY1: ExTRI2; PMID 16007190
- EFHD1: ExTRI2, DoRothEA_A; PMID 18163890, 16007190
- CREB1: ExTRI2; PMID 31115504
- PON1: ExTRI2; PMID 34453962
- CDHR5 (cadherin related family member 5): TFactS
- WT1: ExTRI2; PMID 16007190
- SKP2: ExTRI2; PMID 19174556, 29343851
- ABAT: ExTRI2; PMID 32093682
- SMAD7: ExTRI2; PMID 27660075
- PPIG: ExTRI2; PMID 16239260
- CYP21A2 (cytochrome P450 family 21 subfamily A member 2): ExTRI2; PMID 18276827
- IDH1: ExTRI2; PMID 31068366
- ADGRE5: ExTRI2; PMID 16929497
- CHRNA4: ExTRI2; PMID 28583088
- DR1: ExTRI2, NTNU Curated; PMID 11549270, 8810289
- FGF1 (fibroblast growth factor 1): ExTRI2; PMID 25174399
- EPHA7: ExTRI2; PMID 16596241
- DLL3: ExTRI2; PMID 16525728
- COBL: ExTRI2; PMID 16007190
- CLDN2: ExTRI2, TFactS; PMID 33356822
- ACY1 (aminoacylase 1): ExTRI2; PMID 16007190
- MIR29A: ExTRI2; PMID 26003733
- TBP (TATA-box binding protein): TRRUST, DoRothEA_A; PMID 19805548
